A drug

[Properties]
  Formula: C19H24N2S. C14H10O4
  Exact mass: 554.2239
  Mol weight: 554.6991

[Efficacy]
  Antiparkinsonian, Muscarinic acetylcholine receptor antagonist

[Pathways of the targets]
  Neuroactive ligand-receptor interaction (hsa04080)
  Cholinergic synapse (hsa04725)

[Class]
  Neuropsychiatric agent
  DG01491  Muscarinic cholinergic receptor antagonist
  DG01745  Anticholinergic antiparkinson agent

Name of this drug: Profenamine hibenzate (JAN)
KEGG drug D03276
Also called: Parkin (TN)

[Classification]
  Anatomical Therapeutic Chemical (ATC) classification > N NERVOUS SYSTEM > N04 ANTI-PARKINSON DRUGS > N04A ANTICHOLINERGIC AGENTS > N04AA Tertiary amines > N04AA05 Profenamine
  Drug groups > Neuropsychiatric agent > DG01491  Muscarinic cholinergic receptor antagonist > DG01745  Anticholinergic antiparkinson agent > DG00855  Profenamine
  Target-based classification of drugs > G Protein-coupled receptors > Rhodopsin family > Acetylcholine (muscarinic) > CHRM

[Comment]
  Phenothiazine derivative
  ATC code: N04AA05
  Chemical structure group: DG00855

[Cross-references]
  PubChem: 17397428
  LigandBox: D03276
